Pathway: CTP biosynthesis via de novo pathway
Organism: Coprothermobacter proteolyticus (strain ATCC 35245 / DSM 5265 / OCM 4 / BT)

Class: Pyrimidine metabolism

Sub-pathway: CTP from UDP
Step 2 of 2: CTP synthase, gene pyrG (COPRO5265_0650), UniProt B5Y8A3, EC 6.3.4.2
  UTP + L-glutamine + ATP + H2O = CTP + L-glutamate + ADP + phosphate + 2 H(+) [RHEA:26426]
  L-glutamine + H2O = L-glutamate + NH4(+) [RHEA:15889]
  UTP + NH4(+) + ATP = CTP + ADP + phosphate + 2 H(+) [RHEA:16597]
  Regulation: Allosterically activated by GTP, when glutamine is the substrate; GTP has no effect on the reaction when ammonia is the substrate. The allosteric effector GTP functions by stabilizing the protein conformation that binds the tetrahedral intermediate(s) formed during glutamine hydrolysis. Inhibited by the product CTP, via allosteric rather than competitive inhibition.
  Evidence for the pathway: by sequence model
